olsalazine
Mus musculus, Comparative Toxicogenomics Database, MeSH C032587

Interactions in context:
- [Gemcitabine co-treated with olsalazine] inhibits the reaction [[Diethylnitrosamine co-treated with Carbon Tetrachloride] results in increased expression of CRP protein] (PMID 38798245)
- [Gemcitabine co-treated with olsalazine] inhibits the reaction [[Diethylnitrosamine co-treated with Carbon Tetrachloride] results in increased expression of GPT protein] (PMID 38798245)
- [Gemcitabine co-treated with olsalazine] inhibits the reaction [[Diethylnitrosamine co-treated with Carbon Tetrachloride] results in decreased expression of TRP53 protein] (PMID 38798245)

Effects on cell and tissue processes:
- [Gemcitabine co-treated with olsalazine] inhibits the reaction [[[Diethylnitrosamine co-treated with Carbon Tetrachloride] affects glutathione metabolic process] which results in decreased abundance of Glutathione], in Liver (PMID 38798245)
- [Gemcitabine co-treated with olsalazine] inhibits the reaction [[[Diethylnitrosamine co-treated with Carbon Tetrachloride] results in increased lipid oxidation] which results in increased abundance of Malondialdehyde], in Liver (PMID 38798245)
